MNXR204549: reaction in the MetaNetX namespace

Reaction: NADH + linoleoyl-CoA + H(+) + O2 = (6Z,9Z,12Z)-octadecatrienoyl-CoA + NAD(+) + 2 H2O
Mass and charge balanced.

The same reaction in each source database:
- VMH DESAT18_9: O2 + h + Nicotinamide adenine dinucleotide - reduced + linoleic coenzyme A => 2 Water + Nicotinamide adenine dinucleotide + gamma-linolenoyl-CoA(4-)
